Text mining of the figure suggests these Homo sapiens genes: NLRP3, IL1B, CTNNB1, CCND1, SQSTM1, PKM

Caption: LIPUS holds potential as an effective approach to counteract synovial inflammation and fibrosis. LIPUS demonstrates the ability to mitigate synovial inflammation and joint dysfunction through the enhancement of autophagy in macrophage-like synoviocytes and the inhibition of mature IL-1B production. Additionally, LIPUS has the capacity to modulate the Wnt/β-catenin signaling pathway in fibroblast-like synoviocytes, facilitating β-catenin degradation and nuclear translocation, regulating downstream gene transcription, and ultimately impeding synovial fibrosis. Figures created with BioRender.com
Paper: Effectiveness of low-intensity pulsed ultrasound on osteoarthritis: molecular mechanism and tissue engineering. Jing Zhou, et al. Front Med (Lausanne). 2024;11(NA). PMC11061361, F2
Pathway figure: LIPUS holds potential as an effective approach to counteract synovial inflammation and fibrosis
